Kinetic measurements of one enzymatic reaction
Saccharomyces cerevisiae: acetate---CoA ligase (EC 6.2.1.1), ACS2 (P52910), ACS1 (Q01574). Source: Substrate specificity of acetyl coenzyme A synthetase (PMID 2884217).
  forward direction; rate law Michaelis-Menten; pH 7.2, 22 °C; concentration(Coenzyme A) 0.0006 M, concentration(ATP) 0.005 M, Km(Fluoroacetate) 0.0312 M, concentration(Fluoroacetate) 0.0001 to 0.1 M, Vmax 8.334e-07 katal l^-1

Reaction: ATP + Coenzyme A + Fluoroacetate <-> Diphosphate + AMP + Fluoroacetyl-CoA (SABIO-RK)